Relations of Homo sapiens CASP3 in INOH, through Pathway Commons
These relations were computed from reaction records, so a cited paper may support only one of the underlying steps. Where INOH names a whole class, such as kinases, every member is listed, tested or not.

CASP3 has its state changed by CASP8 [PMID 8700869, 9765224, 14673001, 15470142, 15936998, 16200196 and 6 more]; CASP9 [PMID 8700869, 9390557, 9922454, 10206961, 12011067, 15573119 and 4 more].